Bifunctional glutamate/proline--tRNA ligase (gene EPRS, UniProt P07814, HMDBP00567, locus 1q41); also called Cell proliferation-inducing gene 32 protein, GluRS, Glutamate--tRNA ligase, Glutamyl-tRNA synthetase, Proline--tRNA ligase, Prolyl-tRNA synthetase, Bifunctional aminoacyl-tRNA synthetase, Glutamatyl-prolyl-tRNA synthetase

Organism: Homo sapiens
Type: enzyme
EC: 6.1.1.17, 6.1.1.15
General function: Involved in nucleotide binding
Specific function: Catalyzes the attachment of the cognate amino acid to the corresponding tRNA in a two-step reaction: the amino acid is first activated by ATP to form a covalent intermediate with AMP and is then transferred to the acceptor end of the cognate tRNA. Component of the GAIT (gamma interferon-activated inhibitor of translation) complex which mediates interferon-gamma-induced transcript-selective translation inhibition in inflammation processes. Upon interferon-gamma activation and subsequent phosphorylation dissociates from the multisynthetase complex and assembles into the GAIT complex which binds to stem loop-containing GAIT elements in the 3'-UTR of diverse inflammatory mRNAs (such as ceruplasmin) and suppresses their translation.
Domains: HGTP_anticodon (PF03129), tRNA-synt_2b (PF00587), WHEP-TRS (PF00458), ProRS-C_1 (PF09180), tRNA-synt_1c (PF00749), tRNA-synt_1c_C (PF03950)

Reactions
Adenosine triphosphate + Glutamic acid + tRNA(Glu) = Adenosine monophosphate + Pyrophosphate + L-glutamyl-tRNA(Glu) (experimental data)
reaction R03661 (experimental data)
tRNA(Glu) + Glutamic acid + Adenosine triphosphate = L-Glutamyl-tRNA(Glu) + Pyrophosphate + Adenosine monophosphate (experimental data; R05578)

Associated metabolites
L-Proline (PMID 17139284, 17016423); Adenosine monophosphate; L-Glutamic acid (PMID 17139284, 17016423, 9063462, 8132637); Pyrophosphate; Adenosine triphosphate; Famotidine; Phosphate

Pathways
Aminoacyl-tRNA biosynthesis (map00970); Arginine and proline metabolism (map00330); Arginine: Glycine Amidinotransferase Deficiency (AGAT Deficiency) (SMP00362); Creatine deficiency, guanidinoacetate methyltransferase deficiency (SMP00504); Guanidinoacetate Methyltransferase Deficiency (GAMT Deficiency) (SMP00188); Hyperornithinemia with gyrate atrophy (HOGA) (SMP00505); Hyperornithinemia-hyperammonemia-homocitrullinuria [HHH-syndrome] (SMP00506); Hyperprolinemia Type I (SMP00361); Hyperprolinemia Type II (SMP00360); L-arginine:glycine amidinotransferase deficiency (SMP00507); Ornithine Aminotransferase Deficiency (OAT Deficiency) (SMP00363); Porphyrin and chlorophyll metabolism (map00860); Prolidase Deficiency (PD) (SMP00207); Prolinemia Type II (SMP00208)

Gene Ontology
Biological process: cellular response to interferon-gamma; protein complex assembly; negative regulation of translation; tRNA aminoacylation for protein translation; glutamyl-tRNA aminoacylation; prolyl-tRNA aminoacylation
Cellular component: cytosol; ribonucleoprotein complex
Component: cell part; intracellular part; cytoplasm
Function: binding; nucleotide binding; catalytic activity; nucleoside binding; purine nucleoside binding; adenyl nucleotide binding; adenyl ribonucleotide binding; atp binding; ligase activity; ligase activity, forming carbon-oxygen bonds; ligase activity, forming aminoacyl-trna and related compounds; aminoacyl-trna ligase activity; proline-trna ligase activity; glutamate-trna ligase activity
Molecular function: ATP binding; RNA stem-loop binding; glutamate-tRNA ligase activity; proline-tRNA ligase activity
Process: metabolic process; biosynthetic process; macromolecule metabolic process; cellular macromolecule metabolic process; rna metabolic process; ncrna metabolic process; trna metabolic process; trna aminoacylation; trna aminoacylation for protein translation; macromolecule biosynthetic process; cellular macromolecule biosynthetic process; translation; prolyl-trna aminoacylation; glutamyl-trna aminoacylation

References
PMID 15489334, PMID 16710414, PMID 19608861, PMID 18669648, PMID 19690332, PMID 18691976, PMID 19369195, PMID 15302935, PMID 17924679, PMID 19413330, PMID 16964243, PMID 17974005, PMID 18220336, PMID 17287340, PMID 15994936, PMID 1988429, PMID 3290852, PMID 1756734, PMID 1556743, PMID 11123902